H4C16 (histone cluster 4, H4)
Signalling relations curated in SPIKE. Organism: Homo sapiens.

Member of: H4 (family)
Upstream: KMT5B activates (+) H4C16 by methylation [Huertas 2009, PMID 19218832]
Upstream: KMT5C activates (+) H4C16 by methylation [Huertas 2009, PMID 19218832]
Upstream: KMT5B activates (+) the regulation of TP53BP1 by H4C16 by methylation, acting on H4C16 [Sanders 2004, PMID 15550243]
Upstream: CK2 inhibits (-) H4C16 by phosphorylation [Utley 2005, PMID 16135807] [Cheung 2005, PMID 15823538]
Upstream: NuA4 activates (+) H4C16 by acetylation [Doyon 2004, PMID 14966270] [Squatrito 2006, PMID 16904321]
Downstream: H4C16 activates (+) TP53BP1 by physical interaction. Found in Drosophila [Huertas 2009, PMID 19218832] [Yang 2008, PMID 18296440]
Interacts with: TAF1 (IP) [PMID 16713569]